SynGO synapse annotation of Akap5
GO-CAM causal activity model. Organism: Rattus norvegicus.
Rationale: By using pulldown assays from heterologous expression of recombinant proteins and from rat synaptosomal preparations, researchers have shown that AKAP150/79 is localized in the postsynaptic density by direct binding to PSD-95 and SAP97. Moreover, these interactions also target AKAP150/79 to NMDA and AMPA receptors, respectively. Researchers also show that AKAP150 colocalizes with PSD-95 in immunostained primary hippocampal neurons using confocal microscopy.. Experimental description: From M&M: "For immunoprecipitation of PSD-95-AKAP150 and AKAP150-NR2B complexes, extracts of rat forebrain crude synaptosomes were pre- pared by solubilization in deoxycholic acid according to the proce- dure of Dunah et al. (1998)." "PSD fractions were prepared from frozen rat brains as previously described (Cho et al., 1992)." "Cultured rat neonatal hippocampal neurons were grown on cov- erslips suspended above a glial cell feeder layer." "Construction of His-tagged AKAP79 in the pET16 vector and AKAP79:GFP and AKAP79-Pro:GFP in the pEGFPN1 vector (Clon- tech) has been described (Gao et al., 1997; Dell'Acqua et al., 1998)." 10/4/2017 Pim - The synaptic localization of rat AKAP120 in the PSD fraction suggest that the rat protein is localized in the PSD. This is strengthened by showing that the mouse proptein can interact with all kinds of postsynaptic proteins. But the primary relevant data on localization is made on the rat protein.
Gene products: Akap5

Annotated activities:
1. activity of Akap5 [PMID 10939335]
   occurs in: postsynaptic density, intracellular component (part of glutamatergic synapse (part of hippocampal formation)) [PMID 10939335]